Pathway figure: HMGA2 is regulated by the RAF kinase inhibitor protein (RKIP) pathway
Paper: HMGA2 as a Critical Regulator in Cancer Development. Behzad Mansoori, et al. Genes (Basel). 2021 Feb;12(2):269. PMC7917704, F6
Automatic matches of the figure's words to Homo sapiens gene names (unchecked): HMGA2, CCL5, SDC2

Caption: HMGA2 is regulated by the RAF kinase inhibitor protein (RKIP) pathway. RKIP suppresses HMGA2 expression directly, as well as indirectly, by inducing the miRNAs miR-185, miR-200, and miR-98, which target the 3′UTR of HMGA2 mRNA. Suppression of HMGA2 via RKIP and miRNAs reduces the expression of the EMT-promoting factors CCL5 and SDC2.
